Caption: Mechanism of lactate-mediated epigenetic regulation. Lactate metabolism facilitates protein lactylation through two separate pathways. Lactate is converted to lactyl-CoA in the enzymatic pathway, serving as a substrate for ‘writer’ enzymes that modify histone and non-histone proteins. A non-enzymatic pathway concurrently employs the glycolysis byproduct MGO to produce LGSH, enabling direct lactylation of proteins without enzymatic involvement. Both mechanisms directly convert the metabolic state of the cell into epigenetic modifications that regulate gene expression and promote malignant progression. MGO, methylglyoxal; LGSH, S-d-lactoylglutathione; GRP, glucose-regulated protein; MCT, monocarboxylate transporter; La, lactate; KL-la, L-lactylation; HIF-1α, hypoxia-inducible factor 1-alpha; GSH, glutathione; GLO, glyoxalase; Kce, N-ε-(carboxyethyl)lysine; KD-la, D-lactylation; TCA, tricarboxylic acid cycle
Paper: Lactylation enzymes in cancer: Mechanisms and novel therapeutic approaches (Review). Guiyang Tang, et al. Oncol Lett. 2026 Jun;31(6). PMC13088250, F1
Pathway figure: Lactate-mediated epigenetic regulation
